Pathway figure: Dual RNA-Sequencing Analysis of Resistant (Pinus pinea) and Susceptible (Pinus radiata) Hosts during Fusarium circinatum Challenge
Paper: Dual RNA-Sequencing Analysis of Resistant (Pinus pinea) and Susceptible (Pinus radiata) Hosts during Fusarium circinatum Challenge. Cristina Zamora-Ballesteros, et al. Int J Mol Sci. 2021 May;22(10):5231. PMC8156185, F7
Possible Homo sapiens genes, matched automatically to the figure's text: CCR2

Caption: Simplified scheme of the flavonoid and lignin biosynthetic pathway. Some critical up-regulated (green) or down-regulated (red) enzymes of P. pinea are indicated and abbreviated as follows: PAL, phenylalanine ammonia-lyase; C4H, cinnamate 4-hydroxylase; 4CL, 4-coumarate: CoA ligase; CHS, chalcone synthase; CHI, flavanone isomerase; F3H, Flavanone 3-hydroxylase; DFR, dihydroflavonol 4-reductase; LDOX, leucoanthocyanidin dioxygenase; OMT, O-methyltransferase; UFGT, UDP-glucose:flavonoid 3-O-glucosyl transferase; RT, putative rhamnosyltransferase; CCoAOMT, caffeoyl-CoA O-methyltransferase; CCR, cinnamoyl-CoA reductase; CAD, cinnamyl alcohol dehydrogenase; FLS, flavonol synthase; LAR, leucanthocyanidin reductase. Individual differentially expressed genes (DEGs) with annotated functions are listed along the Y-axis for P. pinea and P. radiata. The bars in the X-axis represent the level of log2 fold change value based on the comparison of the transcript levels between the pine seedlings infected by F. circinatum and mock-inoculated control. Red bars denote the level of down-regulation, and green bars indicate the level of up-regulation.
